# YrdX3 regulon

Organism: Ralstonia eutropha JMP134
Source: RegPrecise 3
Regulator type: Transcription factor
Size: 5 genes in 2 operons
Method: comparative genomics reconstruction; positions are relative to the first gene's start codon

Regulated operons:
- cyoA2-cyoB2-cyoC2-cyoD2. Site: CTTGTAGGTGG-(20)-CTTGTATGGAT-(36)-ATCCATACAAA at -101 (score 15). Genes: cyoA2 (Reut_B4579): Cytochrome O ubiquinol oxidase subunit II (EC 1.10.3.-); cyoB2 (Reut_B4578): Cytochrome O ubiquinol oxidase subunit I (EC 1.10.3.-); cyoC2 (Reut_B4577): Cytochrome O ubiquinol oxidase subunit III (EC 1.10.3.-); cyoD2 (Reut_B4576): Cytochrome O ubiquinol oxidase subunit IV (EC 1.10.3.-).
- yrdX3. Site: TTTGTATGGAT-(18)-ATGGTAAGGTA-(36)-ATCCACCTACA at -100 (score 9.2). Genes: yrdX3 (Reut_B4580): Transcriptional regulator, GntR/MocR family.

Regulator family: GntR/MocR
Regulator locus tag: Reut_B4580
Regulog: YrdX3 - Ralstonia
